Caption: KEGG pathway analysis of the analyzed metabolites, using A. thaliana pathway dataset (Table ). Two functional groups can be observed at the bipartite plot (carboxyclic acid/secondary metabolism and sugar metabolism).
Paper: Linking the morphological and metabolomic response of Lactuca sativa L exposed to emerging contaminants using GC × GC-MS and chemometric tools. Carlos Hurtado, et al. Sci Rep. 2017;7:6546. PMC5529569, F4
Pathway figure: KEGG pathway analysis of the analyzed metabolites, using A
